CueR regulon
Rhizobium sp. NGR234, RegPrecise 3

Biological process: Copper resistance
Effector: Copper ion, (Cu+)
Regulator family: MerR
Regulator locus tag: NGR_b08420, NGR_b07380
Regulog: CueR - Rhizobiales
Regulator type: Transcription factor
Regulation mode: activator (repressor)
Size: 14 genes in 5 operons
Method: comparative genomics reconstruction; positions are relative to the first gene's start codon

Regulated operons:
Operon copA
  Site: ACCTTACCATTGTTGGAAGGA at -57 (score 5.6)
  copA (NGR_b08430): Copper-translocating P-type ATPase (EC 3.6.3.4)
Operon copA-COG2871-cueR-cueO
  Site: ACCTTCCGACCGTTGTAAGCC at -58 (score 4.5)
  copA (NGR_b07400): Copper-translocating P-type ATPase (EC 3.6.3.4)
  COG2871 (NGR_b07390): Putative oxidoreductase
  cueR (NGR_b07380): Copper-responsive transcriptional regulator, MerR family
  cueO (NGR_b07370): Multicopper oxidase
Operon copA-cueR
  Site: ACCTTCCCACCGTTGGAAGCC at -58 (score 5.3)
  copA (NGR_b12440): Copper-translocating P-type ATPase (EC 3.6.3.4)
  cueR (NGR_b12430): Copper-responsive transcriptional regulator, MerR family
Operon PF11162-NGR_b08290-copB-cueO-copC-cusF
  Site: ACCTTACCATCGTTGGAAACA at -135 (score 4.8)
  PF11162 (NGR_b08300): Hypothetical protein
  NGR_b08290: Hypothetical protein
  copB (NGR_b08280): Copper tolerance outer membrane protein
  cueO (NGR_b08270): Multicopper oxidase
  copC (NGR_b08260): Cupredoxin
  cusF (NGR_b08250): Heavy metal efflux RND periplasmic protein
Operon copZ
  Site: ACCCTGCCATCGTTGGAAGCC at -57 (score 4.9)
  copZ (NGR_b08480): Copper chaperone
